Organism: Homo sapiens

Regulation collected from pathway and interaction resources:
- WNT1 (Proto-oncogene Wnt-1) acts on [this gene product] [CellPhoneDB, ICELLNET; PMID 15735684]
- Signalling regulators without a cited paper, each activates [this gene product]: ADIPOQ [Wang]
- CTNNB1 (Catenin beta-1) induces transcription of [this gene product] [TFactS; PMID 15579438]
- SP1 (Transcription factor Sp1) represses transcription of [this gene product] [ExTRI, TRRUST, DoRothEA confidence D; PMID 18701434]
- hsa-miR-181a-5p targets the mRNA of [this gene product] [miRTarBase; PMID 24755295, 28184923]
- hsa-miR-340-5p targets the mRNA of [this gene product] [miRTarBase; PMID 34113129]
- hsa-miR-340;hsa-miR-340* targets the mRNA of [this gene product] [miRTarBase; PMID 34113129]
- hsa-miR-374a-5p targets the mRNA of [this gene product] [miRTarBase; PMID 23321667]
- Binding partners, no direction known: KRTAP10-8 [HuRI, IntAct; PMID 25416956, 32296183]

Intercellular roles and location: ecm, ligand, ligand regulator, receptor, secreted
NetPath pathways: Wnt
SignaLink pathways: WNT

Target: WIF1
Identifier: Q9Y5W5
Protein name: Wnt inhibitory factor 1